Organism: Mus musculus
Source: miRTarBase
Content: experimentally tested microRNA to target interactions; genes are those of the organism named

Weak evidence from HITS-CLIP, PMID 19536157 (1):
Mbtps2

Weak evidence from HITS-CLIP, PMID 21258322 (4):
- Chrna5 (cholinergic receptor, nicotinic, alpha polypeptide 5)
- Klrk1 (killer cell lectin-like receptor subfamily K, member 1)
- Msx2 (msh homeobox 2)
- Zyg11b (zyg-ll family member B, cell cycle regulator)

Weak evidence from HITS-CLIP, PMID 23142080 (3):
Pax9 Kcnk3 Zfp953

Weak evidence from HITS-CLIP, PMID 23597149 (1):
Urb2

Weak evidence from HITS-CLIP, PMID 25083871 (7):
- Fgl2 (fibrinogen-like protein 2)
- Atxn1 (ataxin 1)
- Iqgap2 (IQ motif containing GTPase activating protein 2)
- Ddx11 (DEAD/H box helicase 11)
- Ankle2 (ankyrin repeat and LEM domain containing 2)
- Adgrf5 (adhesion G protein-coupled receptor F5)
- Ppm1k (protein phosphatase 1K (PP2C domain containing))

microRNA: mmu-miR-684
